Prednicarbate (USP/INN)
KEGG drug D05601
Also called: Dermatop (TN)

Properties:
  Formula: C27H36O8
  Exact mass: 488.241
  Mol weight: 488.5699

Efficacy:
  Anti-inflammatory, Glucocorticoid receptor agonist

Targets:
  NR3C1 (GR)

Pathways of the targets:
  Neuroactive ligand-receptor interaction (hsa04080)

Class:
  Anti-inflammatory
  DG01955  Corticosteroid
  DG02068  Glucocorticoid

Classification:
  Anatomical Therapeutic Chemical (ATC) classification > D DERMATOLOGICALS > D07 CORTICOSTEROIDS, DERMATOLOGICAL PREPARATIONS > D07A CORTICOSTEROIDS, PLAIN > D07AC Corticosteroids, potent (group III) > D07AC18 Prednicarbate
  USP drug classification > Dermatological Agents > Dermatitis and Pruitus Agents > Glucocorticoids, Medium Potency > Prednicarbate
  Drug groups > Anti-inflammatory > DG01955  Corticosteroid > DG02068  Glucocorticoid
  Drug classes > Anti-inflammatory > DG01955  Corticosteroid
  Target-based classification of drugs > Nuclear receptors > Estrogen like receptors > 3-Ketosteroid receptor > NR3C1 (GR)

Comment:
  ATC code: D07AC18
  Product: D05601<US>

Cross-references:
  CAS: 73771-04-7
  PubChem: 47207264
  LigandBox: D05601
  NIKKAJI: J12.640C
